EC 3.4.22.53: calpain-2 (BRENDA) (part 1 of 4)
Reaction: broad endopeptidase specificity
Class: Hydrolases > Acting on peptide bonds (peptidases) > Cysteine endopeptidases
Synonyms: 3.4.22.17, Cal II, calcium-activated neutral protease II, calpain 2, calpain II, calpain xCL-2 (Xenopus leavis), calpain-2, calpain-2-like, calpain2, CAPN II, CAPN2, CAPN2 g.p. (Homo sapiens), CPN2, cysteine protease, EC 3.4.22.17, human calpain 2, m-calpain, milli-calpain, mitochondrial m-calpain, nCL-2, rat calpain 2

Protein in Rattus norvegicus: studied in [Dutt 2002, Murachi 1981, Kishimoto 1981, Kitahara 1984, Yoshimura 1983, Molinari 1995, Sazontova 1999, Hosfield 1999, Elce 1995, Smith 2003, Inserte 2005, Zakharov 2007, Bevers 2009, Kar 2010, Janssens 2009, Ozaki 2009, Liu 2010, Weber 2009, Rudinskiy 2009, Chan 2010, Lizama 2009, Hernando 2010, Toke 2009, Cortesio 2010, Liu 2009b]; studied in [Ozaki 2011, Huang 2010, Banoczi 2013]; Shumixy cataract animals [Zhang 2002]; Capn2 (Q07009) [Deluca C.I.; Davies P.L.; Samis J.A.; Elce J.S. 1993, Moldoveanu T.; Hosfield C.M.; Jia Z.; Elce J.S.; Davies P.L. 2001, Arthur J.S.; Gauthier S.; Elce J.S. 1995, Hosfield C.M.; Moldoveanu T.; Davies P.L.; Elce J.S.; Jia Z. 2001, Hosfield C.M.; Elce J.S.; Davies P.L.; Jia Z. 1999, Garnham 2009, Sheng 2015]; male Wistar [Vermaelen 2007]
Natural substrates and products in Rattus norvegicus: mu-calpain, m-calpain, 20S proteasome, dipeptidyl peptidase II and III and soluble alanyl aminopeptidase are thought to induce lens opacification kinetically during cataract formation in Shumiya cataract rats through the intracellular turnover of lens proteins [Zhang 2002]; calpain-mediated impairment of Na+/K+-ATPase activity during early reperfusion contributes to cell death after myocardial ischemia [Inserte 2005]; GAP-43 + H2O -> GAP-43-3 + ? (GAP-43 cleavage at Ser41 residue in synaptosomes is mediated by m-calpain) [Zakharov 2007]; ERp75 plays important role in the refolding of mitochondrial m-calpain large subunit, cytosolic m-calpain does not associate with ERp57 [Kar 2010]; cortactin + H2O -> ? [Cortesio 2010]; mammalian actin-binding protein-1 + H2O -> ? (the preferred cleavage site occurs between the actin-binding domain and the proline-rich region, generating a C-terminal mAbp1 fragment) [Cortesio 2010]; alpha-spectrin + H2O -> 145000 Da fragment + ? [Liu 2009b]; aminopeptidase B + H2O -> ? [Liu 2009b]; beta-transducin repeat containing protein + H2O -> ? [Liu 2009b]; caspase-3 + H2O -> ? [Liu 2009b]; collapsin response mediator protein-1 + H2O -> ? (collapsin response mediator protein-1 is cleaved by calpain-2 at the C-terminus) [Liu 2009b]; collapsin response mediator protein-2 + H2O -> ? (collapsin response mediator protein-2 is cleaved by calpain-2 at the C-terminus) [Liu 2009b]; collapsin response mediator protein-4 + H2O -> ? (collapsin response mediator protein-4 is cleaved by calpain-2 at the C-terminus) [Liu 2009b]; collapsin response mediator protein-5 + H2O -> ? [Liu 2009b]; frequenin homolog + H2O -> ? [Liu 2009b]; heterogeneous nuclear ribonucleoprotein F + H2O -> ? [Liu 2009b]; heterogeneous nuclear ribonucleoprotein K + H2O -> ? [Liu 2009b]; internexin + H2O -> ? [Liu 2009b]; laminin receptor 1 + H2O -> ? [Liu 2009b]; microtubule-associated protein 1B + H2O -> ? [Liu 2009b]; neurofilament + H2O -> ? [Liu 2009b]; nucleolin + H2O -> ? [Liu 2009b]; p35 + H2O -> 25000 Da fragment of p35 + ? (calpain-specific substrate) [Liu 2009b]; synaptotagmin-1 + H2O -> ? [Liu 2009b]; transgelin-3 + H2O -> ? [Liu 2009b]; ubiquitin-activating enzyme E1 + H2O -> ? [Liu 2009b]; vimentin + H2O -> ? [Liu 2009b]; calmodulin-dependent protein kinase II deltaB + H2O -> ? (angiotensin II enhances the interaction between activated calpain-2 and Ca2+/calmodulin-dependent protein kinase II deltaB (CaMKIIdB), and promotes the degradation of CaMKIIdB by calpain-2 in the nuclei of hypertrophied cardiomyocytes. The depressed CaMKIIdeltaB downregulates the expression of antiapoptotic Bcl-2 leading to mitochondrial depolarization and release of cytochrome c which leads to apoptosis of hypertrophied cardiomyocytes) [Sheng 2015]
Substrates and products in Rattus norvegicus: casein + H2O -> ? [Dutt 2002, Murachi 1981, Yoshimura 1983, Zakharov 2007, Ozaki 2009]; GAP-43 + H2O -> GAP-43-3 + ? (a GAP-43 fragment, lacking about 40 N-terminal residues (named GAP-43-3), is produced by m-calpain. The fragment prevents complete cleavage of intact GAP-43 by m-calpain as a negative feedback) [Zakharov 2007]; FRET-based substrate PLFAER + H2O -> ? (10 microM, pH 7.4, 1 mM of CaCl2 added to initiate the reaction) [Garnham 2009]; AIF + H2O -> ? [Bevers 2009]; collapsin response mediator protein 1 + H2O -> ? [Bevers 2009]; collapsin response mediator protein 2 + H2O -> ? [Bevers 2009]; collapsin response mediator protein 3 + H2O -> ? [Bevers 2009]; collapsin response mediator protein 4 + H2O -> ? [Bevers 2009]; cyclin dependent kinase-5 + H2O -> p25-CDK5 [Bevers 2009]; voltage dependent anion channel + H2O -> ? [Kar 2010]; representatives of the protein phosphatase 2A subunit classes C, PR65/A, PR55/B and PR61/B' are resistant to m-calpain-mediated degradation [Janssens 2009]; proteolysis-resistant fragment 130 + H2O -> proteolysis-resistant fragment 45 + ? [Janssens 2009]; proteolysis-resistant fragment 72 + H2O -> proteolysis-resistant fragment 45 + ? [Janssens 2009]; voltage-dependent anion channel + H2O -> ? (mitochondrial m-calpain truncates voltage-dependent anion channel in Ca2+-dependent manner) [Ozaki 2009]; alpha-adaptin + H2O -> ? [Rudinskiy 2009]; beta2-adaptin + H2O -> ? [Rudinskiy 2009]; focal adhesion kinase + H2O -> ? (the preferred calpain cleavage site is between the two C-terminal proline-rich regions after Ser-745) [Chan 2010]; alpha-fodrin + H2O -> ? [Hernando 2010]; N-acetyl-LLY-7-amido-4-trifluoromethylcoumarin + H2O -> N-acetyl-LLY + 7-amino-4-trifluoromethylcoumarin [Huang 2010]; N-succinyl-Leu-Tyr-7-amido-4-methylcoumarin + H2O -> N-succinyl-Leu-Tyr + 7-amino-4-methylcoumarin [Banoczi 2013]; TPLKSPPPSPR + H2O -> ? (efficient substrate) [Banoczi 2013]; calmodulin-dependent protein kinase II deltaB + H2O -> ? [Sheng 2015]
Metals and ions in Rattus norvegicus: Ca2+ (Kd-value: 0.325 mM. 25% of the difference in Kd values between mu-calpain and m-calpain can be ascribed to the N-terminal peptide of the large subunit, whereas the C-terminal EF-hand-containing domain IV accounts for 65% of the difference) [Dutt 2002]; Ca2+ (half-maximal activation at 0.5 mM) [Murachi 1981]; Ba2+ (slight activation) [Yoshimura 1983]; Ca2+ (half-maximal activation at 0.2 mM, full activity at 1 mM) [Yoshimura 1983]; Mg2+ (slight activation) [Yoshimura 1983]; Sr2+ (activates) [Yoshimura 1983]; Al3+ (millimolar concentrations of Al3+ activate at at submillimolar concentrations of Ca2+) [Sazontova 1999]; Ca2+ (activates. The results support the hypothesis that Ca2+ induces movement of domains I and II closer together to form the functional active site of calpain) [Moldoveanu T.; Hosfield C.M.; Jia Z.; Elce J.S.; Davies P.L. 2001]; Ca2+ (half-maximal activity of wild-type enzyme at 0.242 mM) [Hosfield C.M.; Moldoveanu T.; Davies P.L.; Elce J.S.; Jia Z. 2001]; Ca2+ (half-maximal activity is 0.242 mM for wilde-type enzyme, 0.129 mM for the E504S mutant, 0.226 mM for the K226S mutant, 0.261 mM for the K230S mutant, 0.183 mM for the K234 mutant, 0.256 mM for the K230E mutant and 0.159 mM for the K234E mutant) [Hosfield C.M.; Moldoveanu T.; Davies P.L.; Elce J.S.; Jia Z. 2001]; Ca2+ (Ca2+-binding must induce conformational changes that reorient the protease domains to form a functional active site) [Hosfield C.M.; Elce J.S.; Davies P.L.; Jia Z. 1999]; Ca2+ absolute requirement [Hosfield 1999]; Ca2+ (wild-type enzyme has a Kd-value of 0.325 mM) [Smith 2003]; Ca2+ (required) [Zakharov 2007]; Ca2+ (dependent on) [Kar 2010, Janssens 2009]; Ca2+ (the Ca2+ dependency of mitochondrial m-calpain is similar to that of cytosolic m-calpain, 1 mM Ca2+ activates.) [Ozaki 2009]; Ca2+ (required for activity) [Rudinskiy 2009]; Ca2+ (Ca2+ induces calpain translocation to the membrane during ischemia) [Hernando 2010]; Ca2+ (Ca2+-induced calpain translocation to the membrane during ischemia is independent of its activation) [Hernando 2010]; Ca2+ (activates) [Huang 2010]; Ca2+ (3 mM used in assay conditions) [Banoczi 2013]
Inhibitors (-) in Rattus norvegicus: calpastatin [Murachi 1981, Molinari 1995, Garnham 2009, Janssens 2009, Weber 2009, Hernando 2010]; E-64 (0.05 mg/ml, complete inhibition) [Kishimoto 1981]; leupeptin (0.05 mg/ml, complete inhibition) [Kishimoto 1981]; Al3+ (inactivation at millimolar concentration of Ca2+) [Sazontova 1999]; caplastatin 2 [Sazontova 1999]; GAP-43-3 (a GAP-43 fragment, lacking about 40 N-terminal residues (named GAP-43-3), is produced by m-calpain-mediated cleavage of GAP-43. The fragment prevents complete cleavage of intact GAP-43 by m-calpain as a negative feedback. GAP-43-3 also blocks m-calpain activity against casein) [Zakharov 2007]; Ca2+ (initiation of autolysis of calpain 2 by adding of 1 mM CaCl2) [Garnham 2009]; specific capn2 shRNA reduces expression of the targeted isoform [Bevers 2009]; Z-Val-Phe-CHO (i.e. MDL-28710m, 1.0 microM) [Bevers 2009]; calpastatin (endogenous inhibitor) [Kar 2010]; EGTA [Janssens 2009, Ozaki 2009]; PD150606 [Ozaki 2009, Liu 2009b]; acetyl-Leu-Leu-Nle-CHO (broad spectrum calpain inhibitor) [Rudinskiy 2009]; benzyloxycarbonyl-LLY-fluoromethylketone [Rudinskiy 2009, Huang 2010]; EDTA (completely inactivated by 4 mM EDTA plus 4 mM EGTA) [Rudinskiy 2009]; EGTA (completely inactivated by 4 mM EDTA plus 4 mM EGTA) [Rudinskiy 2009]; N-acetyl-Leu-Leu-Met [Chan 2010]; (2S)-3-phenyl-2-([[(2S)-1-(phenylsulfonyl)pyrrolidin-2-yl]carbonyl]amino)propanoic acid [Lizama 2009]; (2S)-4-methyl-2-[(phenylsulfonyl)amino]pentanoic acid [Lizama 2009]; ethyl N-(phenylsulfonyl)-L-leucyl-L-phenylalaninate [Lizama 2009]; MDL28170 (selective calpain inhibitor) [Lizama 2009]; MDL-28170 [Hernando 2010]; calpastatin (endogenous inhibitor of calpain) [Toke 2009]; acetyl-Leu-Leu-Met-CHO (selectively inhibits the activity of calpain-2) [Liu 2009b]; acetyl-Leu-Leu-Nle-CHO [Liu 2009b]; not inhibited by benzyloxycarbonyl-VAD-fluoromethylketone [Liu 2009b]; Ac-Thr-Pro-Leu-alpha-azaglycine-Ser-Pro-Pro-NH2 [Banoczi 2013]; Ac-Thr-Pro-Leu-alpha-azaglycine-Ser-Pro-Pro-Pro-Ser-NH2 [Banoczi 2013]; Ac-Thr-Pro-Leu-alpha-azaglycine-Ser-Pro-Pro-Pro-Ser-Pro-Arg-NH2 [Banoczi 2013]; Ac-Thr-Ser-Leu-alpha-azaglycine-Ser-Pro-Pro-Pro-Ser-NH2 [Banoczi 2013]; Ac-Thr-Trp-Leu-alpha-azaglycine-Ser-Pro-Pro-Pro-Ser-NH2 [Banoczi 2013]; not inhibited by Ac-Thr-Pro-Leu-alpha-azaglycine-Ser-Pro-NH2, Ac-Pro-Leu-alpha-azaglycine-Ser-Pro-Pro-Pro-Ser-NH2, Ac-Leu-alpha-azaglycine-Ser-Pro-Pro-Pro-Ser-NH2, Ac-alpha-azaglycine-Ser-Pro-Pro-Pro-Ser-NH2, Ac-Thr-Pro-Thr-alpha-azaglycine-Ser-Pro-Pro-Pro-Ser-NH2, Ac-Thr-Pro-Leu-alpha-azaglycine-Ser-Ser-Pro-Pro-Ser-NH2, Ac-Thr-Pro-Leu-alpha-azaglycine-Ser-Gln-Pro-Pro-Ser-NH2, Ac-Thr-Pro-Val-alpha-azaglycine-Ser-Pro-Pro-Pro-Ser-NH2, Ac-Thr-Pro-Leu-alpha-azaglycine-Thr-Pro-Pro-Pro-Ser-NH2, and Ac-Thr-Pro-Leu-alpha-azaglycine-Arg-Pro-Pro-Pro-Ser-NH2 [Banoczi 2013]
Inhibitors (-) in Rattus norvegicus: Thr-Pro-Leu-alpha-azaglycine-Ser-Pro-Pro-Pro-Ser-Pro-Arg-NH2 [Banoczi 2013]
Ki in Rattus norvegicus: 0.0035 mM for Ac-Thr-Ser-Leu-alpha-azaglycine-Ser-Pro-Pro-Pro-Ser-NH2 (in 10 mM HEPES, 150 mM NaCl, 1 mM EDTA, pH 7.5, at 22°C) [Banoczi 2013]; 0.0058 mM for Ac-Thr-Trp-Leu-alpha-azaglycine-Ser-Pro-Pro-Pro-Ser-NH2 (in 10 mM HEPES, 150 mM NaCl, 1 mM EDTA, pH 7.5, at 22°C) [Banoczi 2013]; 0.0072 mM for Ac-Thr-Pro-Leu-alpha-azaglycine-Ser-Pro-Pro-Pro-Ser-Pro-Arg-NH2 (in 10 mM HEPES, 150 mM NaCl, 1 mM EDTA, pH 7.5, at 22°C) [Banoczi 2013]; 0.0087 mM for Ac-Thr-Pro-Leu-alpha-azaglycine-Ser-Pro-Pro-Pro-Ser-NH2 (in 10 mM HEPES, 150 mM NaCl, 1 mM EDTA, pH 7.5, at 22°C) [Banoczi 2013]; 0.0203 mM for Thr-Pro-Leu-alpha-azaglycine-Ser-Pro-Pro-Pro-Ser-Pro-Arg-NH2 (in 10 mM HEPES, 150 mM NaCl, 1 mM EDTA, pH 7.5, at 22°C) [Banoczi 2013]; 0.0898 mM for Ac-Thr-Pro-Leu-alpha-azaglycine-Ser-Pro-Pro-NH2 (in 10 mM HEPES, 150 mM NaCl, 1 mM EDTA, pH 7.5, at 22°C) [Banoczi 2013]
IC50 in Rattus norvegicus: 0.00014 mM for (2S)-3-phenyl-2-([[(2S)-1-(phenylsulfonyl)pyrrolidin-2-yl]carbonyl]amino)propanoic acid (temperature not specified in the publication, in 20 mM Tris-HCl, pH 7.4) [Lizama 2009]; 0.00015 mM for MDL28170 (temperature not specified in the publication, in 20 mM Tris-HCl, pH 7.4) [Lizama 2009]; 0.00024 mM for ethyl N-(phenylsulfonyl)-L-leucyl-L-phenylalaninate (temperature not specified in the publication, in 20 mM Tris-HCl, pH 7.4) [Lizama 2009]; 0.00041 mM for (2S)-4-methyl-2-[(phenylsulfonyl)amino]pentanoic acid (temperature not specified in the publication, in 20 mM Tris-HCl, pH 7.4) [Lizama 2009]
Specific activity in Rattus norvegicus: initial activity as relative fluorescence units per s: 1.3 for wild type calpain 2, 0.84 for mutant G423R, 0.19 for mutant R628Q, 0.36 for mutant T344M, 0.7 for mutant D346E, 1.0 for mutant D362K [Garnham 2009]
Function in Rattus norvegicus: physiological function (mitochondrial m-calpain is associated with ERp75 and plays an important role in releasing of truncated apoptosis-inducing factor from mitochondria) [Kar 2010]; physiological function (mitochondrial m-calpain plays a role in the release of truncated apoptosis-inducing factor from the mitochondria by cleaving voltage-dependent anion channel) [Ozaki 2009]; physiological function (an endoplasmic reticulum stress-related calpain-down-regulated PPAR-gamma/HO-1 pathway is involved in the interleukin-13-enhanced activated death of microglia) [Liu 2010]; physiological function (calpain 2-mediated proteolysis of focal adhesion kinase regulates adhesion dynamics in motile cells) [Chan 2010]; malfunction (the blockage of calpain 2 suppresses p38 MAPK phosphorylation) [Lizama 2009]; physiological function (calpain 2 activation is an early event in heat stress-induced male germ cell apoptosis) [Lizama 2009]; physiological function (m-calpain translocates during ischemia and activates at reperfusion in isolated rat hearts) [Hernando 2010]; physiological function (calpain 2 proteolysis of mAbp1 negatively regulates dorsal ruffle formation) [Cortesio 2010]; physiological function (the Ca2+-dependent release of m-calpain from the mitochondrial outer membrane has important implications in facilitating apoptotic cell death) [Ozaki 2011]; physiological function (calpain-2 is a mediator of beta cell dysfunction and apoptosis in type 2 diabetes) [Huang 2010]; metabolism (nuclear translocation of calpain-2 mediates apoptosis of hypertrophied cardiomyocytes in transverse aortic constriction rat. Angiotensin II enhances the interaction between activated calpain-2 and Ca2+/calmodulin-dependent protein kinase II deltaB (CaMKIIdB), and promotes the degradation of CaMKIIdB by calpain-2 in the nuclei of hypertrophied cardiomyocytes. The depressed CaMKIIdeltaB downregulates the expression of antiapoptotic Bcl-2 leading to mitochondrial depolarization and release of cytochrome c which leads to apoptosis of hypertrophied cardiomyocytes) [Sheng 2015]
Expression in Rattus norvegicus: up-regulated (endoplasmic reticulum stress stimulates calpain II activation, interleukin-13 enhances endoplasmic reticulum stress-regulated calpain activation and calpain-II expression in lipopolysaccaride-activated microglia) [Liu 2010]; up-regulated (a heat stress stimulus induces massive germ cells apoptosis, which is associated with an increase in the levels of mRNA encoding calpain 2) [Lizama 2009]; up-regulated (calpain activation occurs during reperfusion, but only after intracellular pH normalization, and is not prevented by inhibiting its translocation during ischemia with methyl-beta-cyclodextrin) [Hernando 2010]; up-regulated (m-calpain activation occurs during reperfusion, but only after intracellular pH normalization, and is not prevented by inhibiting its translocation during ischemia with methyl-beta-cyclodextrin) [Hernando 2010]
Localisation in Rattus norvegicus: cytosol [Molinari 1995, Kar 2010, Ozaki 2009]; mitochondrion (m-calpain is present in the intermembrane space of the mitochondria) [Kar 2010]; mitochondrion [Ozaki 2009, Ozaki 2011]; cytoplasm [Weber 2009]; membrane [Hernando 2010]; membrane (in isolated rat hearts, ischemia induces a time-dependent translocation of m-calpain to the membrane that is not associated with calpain activation) [Hernando 2010]; nucleus (angiotensin II increases nuclear translocation of intracellular Ca2รพ activated calpain-2 in hypertrophied cardiomyocytes) [Sheng 2015]
Source tissue in Rattus norvegicus: liver [Murachi 1981, Kishimoto 1981, Molinari 1995, Ozaki 2009, Ozaki 2011]; adipose tissue [Kishimoto 1981]; brain [Kishimoto 1981, Molinari 1995, Zakharov 2007]; cardiac muscle [Kishimoto 1981]; kidney [Kishimoto 1981, Kitahara 1984, Molinari 1995]; lung [Kishimoto 1981, Molinari 1995]; skeletal muscle [Kishimoto 1981]; PK-15 cell (originated from kidney) [Molinari 1995]; spleen [Molinari 1995]; submandibular gland [Molinari 1995]; thymus [Molinari 1995]; lens (derived from Shumiya cataract animals) [Zhang 2002]; heart [Sazontova 1999, Inserte 2005, Hernando 2010]; smooth muscle [Sazontova 1999]; skeletal muscle (calpains 2 is involved in atrophy development in slow type muscle. Calpains 2 is autolyzed in the early stage of skeletal muscle atrophy. This autolysis is specific to the soluble fraction for calpain 2. Calpain 2 autolysis is associated with an increased amount of calpain 2 content. Calpain autolysis is only seen in the slow soleus muscle, while the fast plantaris muscle is not affected) [Vermaelen 2007]; fibroblast [Bevers 2009]; erythrocyte [Ozaki 2009]; microglia [Liu 2010]; pancreas [Weber 2009]; testis [Lizama 2009]; cerebellar granule cell [Liu 2009b]; INS-1 832/13 cell [Huang 2010]; cardiomyocyte [Sheng 2015]
Variants in Rattus norvegicus: replacement of the five m-calpain residues 517-521, Glu-Ala-Asn-Ile-Glu by the corresponding six mu-calpain residues 528-533, Gln-Ala-Asn-Leu-Pro-Asp, replacement of three m-calpain residues 639-641, Pro-Cys-Gln, by the corresponding three mu-calpain residues 651-653, Asn-Lys-Lys, or replacement of two m-calpain residues 578-579, Lys-Ile by the corresponding mu-calpain residues 590-591, Arg-Ser. Mutations do not affect the expression and Kd values of the resultant calpains. In a series of hybrid mu/m large-subunit calpains, the Kd values decrease progressively towards that of mu-calpain as the portion of mu-type sequence increases from 0 to 90% [Dutt 2002]; C105S (inactive mutant enzyme) [Deluca C.I.; Davies P.L.; Samis J.A.; Elce J.S. 1993]; H262A (inactive mutant enzyme) [Deluca C.I.; Davies P.L.; Samis J.A.; Elce J.S. 1993]; N286A (inactive mutant enzyme) [Deluca C.I.; Davies P.L.; Samis J.A.; Elce J.S. 1993]; N286D (mutant enzyme with low activity) [Deluca C.I.; Davies P.L.; Samis J.A.; Elce J.S. 1993]; W288Y (mutant enzyme with low activity) [Deluca C.I.; Davies P.L.; Samis J.A.; Elce J.S. 1993]; E504S (Ca2+ concentration required for half-maximal activity is 0.129 mM compared to 0.242 mM for the wild-type enzyme. Refined structure of the mutant enzyme in absence of Ca2+ is indistinguishable from wild-type enzyme) [Hosfield C.M.; Moldoveanu T.; Davies P.L.; Elce J.S.; Jia Z. 2001]; E504S (mutation decreases specific activity to 90% compared to wild-type enzyme) [Hosfield C.M.; Moldoveanu T.; Davies P.L.; Elce J.S.; Jia Z. 2001]; K225S (mutation decreases specific activity to 88% compared to wild-type enzyme) [Hosfield C.M.; Moldoveanu T.; Davies P.L.; Elce J.S.; Jia Z. 2001]; K226S (Ca2+ concentration required for half-maximal activity is 0.226 mM compared to 0.242 mM for the wild-type enzyme. Refined structure of the mutant enzyme in absence of Ca2+ is indistinguishable from wild-type enzyme) [Hosfield C.M.; Moldoveanu T.; Davies P.L.; Elce J.S.; Jia Z. 2001]; K230E (Ca2+ concentration required for half-maximal activity is 0.256 mM compared to 0.242 mM for the wild-type enzyme. Refined structure of the mutant enzyme in absence of Ca2+ is indistinguishable from wild-type enzyme) [Hosfield C.M.; Moldoveanu T.; Davies P.L.; Elce J.S.; Jia Z. 2001]; K230E (mutation decreases the specific activity of the enzyme to 16% compared with the wild-type enzyme) [Hosfield C.M.; Moldoveanu T.; Davies P.L.; Elce J.S.; Jia Z. 2001]; K230S (Ca2+ concentration required for half-maximal activity is 0.261 mM compared to 0.242 mM for the wild-type enzyme) [Hosfield C.M.; Moldoveanu T.; Davies P.L.; Elce J.S.; Jia Z. 2001]
Variants in Rattus norvegicus: K230S (mutation has no significant effect on specific activity) [Hosfield C.M.; Moldoveanu T.; Davies P.L.; Elce J.S.; Jia Z. 2001]; K234E (mutation decreases the specific activity of the enzyme to 16% compared with the wild-type enzyme) [Hosfield C.M.; Moldoveanu T.; Davies P.L.; Elce J.S.; Jia Z. 2001]; K234S (Ca2+ concentration required for half-maximal activity is 0.183 mM compared to 0.242 mM for the wild-type enzyme. Refined structure of the mutant enzyme in absence of Ca2+ is indistinguishable from wild-type enzyme) [Hosfield C.M.; Moldoveanu T.; Davies P.L.; Elce J.S.; Jia Z. 2001]; K234S (mutation decreases specific activity to 81% compared to wild-type enzyme) [Hosfield C.M.; Moldoveanu T.; Davies P.L.; Elce J.S.; Jia Z. 2001]; K234W (Ca2+ concentration required for half-maximal activity is 0.159 mM compared to 0.242 mM for the wild-type enzyme) [Hosfield C.M.; Moldoveanu T.; Davies P.L.; Elce J.S.; Jia Z. 2001]; C105S (inactive mutant enzyme. The mutant enzyme provides a purified calpain, that is stable to autolysis and oxidation, which is likely to facilitate crystallization in both the presence and absence of calcium) [Elce 1995]; S369D (inactive mutant enzyme) [Smith 2003]; S50D (mutant enzyme has the same specific activity and Ca2+ requirement as the wild-type enzyme) [Smith 2003]; S50E (mutant enzyme has the same specific activity and Ca2+ requirement as the wild-type enzyme) [Smith 2003]; S67E (mutant enzyme has the same specific activity and Ca2+ requirement as the wild-type enzyme) [Smith 2003]; T370E (inactive mutant enzyme) [Smith 2003]; T70E (mutant enzyme has the same specific activity and Ca2+ requirement as the wild-type enzyme) [Smith 2003]; D346E (mutant with decreased enzymatic activity, increased rate of autoproteolytic degradation) [Garnham 2009]; D362K (mutant with decreased enzymatic activity, increased rate of autoproteolytic degradation) [Garnham 2009]; G423R (mutant with decreased enzymatic activity, increased rate of autoproteolytic degradation) [Garnham 2009]; used as a model for calpain 3 in combination with calpastatin-inhibited rat calpain 2 [Garnham 2009]; R417W (mutant with decreased enzymatic activity, increased rate of autoproteolytic degradation) [Garnham 2009]; R628Q (mutant with decreased enzymatic activity) [Garnham 2009]; T344M (mutant with decreased enzymatic activity, increased rate of autoproteolytic degradation) [Garnham 2009]
Subunits in Rattus norvegicus: dimer (1 * 80000 + 1 * 21000) [Dutt 2002]; dimer [Kitahara 1984]; dimer (1 * 80000 + 1 * 25000, SDS-PAGE) [Yoshimura 1983]; dimer (1 * 80000 + 1 * 21000, SDS-PAGE) [Garnham 2009]; heterodimer (1 * 80000 + 1 * 30000) [Kar 2010]; heterodimer (1 * 80000 + 1 * ?, SDS-PAGE) [Ozaki 2009]; x * 80000, large subunit of m-calpain, SDS-PAGE [Ozaki 2011]; x * 58000, active form, SDS-PAGE [Huang 2010]; x * 80000, inactive form, SDS-PAGE [Huang 2010]; x * 80000, SDS-PAGE [Banoczi 2013]
Molecular weight in Rattus norvegicus: 21000 Da (1 * 80000 + 1 * 21000) [Dutt 2002]; 80000 Da (1 * 80000 + 1 * 21000) [Dutt 2002]; 90000 Da (gel filtration) [Murachi 1981]; 25000 Da (1 * 80000 + 1 * 25000, SDS-PAGE) [Yoshimura 1983]; 80000 Da (1 * 80000 + 1 * 25000, SDS-PAGE) [Yoshimura 1983]; 115000 Da (gel filtration) [Yoshimura 1983]; 21000 Da (1 * 80000 + 1 * 21000, SDS-PAGE) [Garnham 2009]; 80000 Da (1 * 80000 + 1 * 21000, SDS-PAGE) [Garnham 2009]; 30000 Da (1 * 80000 + 1 * 30000) [Kar 2010]; 80000 Da (1 * 80000 + 1 * 30000) [Kar 2010]; 79920 Da (m-calpain large subunit, calculated from amino acid sequence) [Ozaki 2009]; 80000 Da (1 * 80000 + 1 * ?, SDS-PAGE) [Ozaki 2009]; 80000 Da (subunit, SDS-PAGE) [Weber 2009]; 70000 Da (SDS-PAGE) [Hernando 2010]; 80000 Da (x * 80000, large subunit of m-calpain, SDS-PAGE) [Ozaki 2011]; 58000 Da (x * 58000, active form, SDS-PAGE) [Huang 2010]; 80000 Da (x * 80000, inactive form, SDS-PAGE) [Huang 2010]; 80000 Da (x * 80000, SDS-PAGE) [Banoczi 2013]
pH optimum in Rattus norvegicus: 7-7.5 [Murachi 1981]; 7.5-8 [Kishimoto 1981, Yoshimura 1983]; 7.4 (1 mM CaCL2 added to start reaction) [Garnham 2009]
Thermal stability in Rattus norvegicus: 58 °C (10 min, complete inactivation) [Murachi 1981, Yoshimura 1983]
Stability in Rattus norvegicus: 50% inactivation by autolysis after 1 min at 30°C, pH 7.5, 10 mM Ca2+ [Murachi 1981]; 50% inhibition by trypsin after 3 min at 30°C, pH 7.5 [Murachi 1981]
Crystal structure in Rattus norvegicus: the refined crystal structure of the mutant enzymes K226S, K230E, K234S and E504S in absence of Ca2+ are indistinguishable from wilde-type calpain [Hosfield C.M.; Moldoveanu T.; Davies P.L.; Elce J.S.; Jia Z. 2001]; wild-type and mutant calpains [Hosfield C.M.; Moldoveanu T.; Davies P.L.; Elce J.S.; Jia Z. 2001]; 2.6 A crystal structure of m-calpain that has a C-terminal histidine-tag and a mutation of the active site C105S in the large subunit in the Ca2+-free form [Hosfield C.M.; Elce J.S.; Davies P.L.; Jia Z. 1999]; crystallization of recombinant C105S mutant enzyme by hanging drop method [Hosfield 1999]; calpastatin inhibitory domain 1 crystallized with calpain 2, calpastatin inhibitory domain 4 crystallized with calpain 2 [Toke 2009]
Cloning in Rattus norvegicus: coexpression from large-subunit and small-subunit plasmids in Escherichia coli strain BL21(DE3) [Dutt 2002]; molecular cloning of the cDNA for the 80000 Da subunit and expression in Escherichia coli [Deluca C.I.; Davies P.L.; Samis J.A.; Elce J.S. 1993]; the bacterial production of recombinant rat calpain II is improved greatly by the use of two compatible plasmids for the two subunits. The calpain small subunit C-terminal fragment is expressed from a new A15-based vector created by cloning T7 contol elements into pACYC177. This vector is compatible with the ColE1-based pET-24d(+) vector containing the calpain large subunit and the yield of calpain activity is increased at least 16fold by coexpression from theses two vectors. A high level of activity is also obtained from a bicistronic construct containing the subunit cDNAs under the control of one T7 promoter [Elce 1995]; expressed in Escherichia coli [Banoczi 2013]
Purification in Rattus norvegicus: recombinant enzyme [Dutt 2002, Elce 1995]; recombinant wild-type and mutant enzymes [Hosfield C.M.; Moldoveanu T.; Davies P.L.; Elce J.S.; Jia Z. 2001]; wild-type and mutant calpains [Hosfield C.M.; Moldoveanu T.; Davies P.L.; Elce J.S.; Jia Z. 2001]; DEAE-Sepharose column chromatography [Ozaki 2009]; DEAE-Sepharose CL-6B column chromatography [Ozaki 2011]; HisTrap column chromatography [Banoczi 2013]
Application in Rattus norvegicus: medicine (m-calpain inhibition at the time of reperfusion is a potentially useful strategy to limit infarct size) [Hernando 2010]
Names used in Rattus norvegicus: m-calpain [Inserte 2005, Bevers 2009, Kar 2010, Janssens 2009, Weber 2009, Hernando 2010, Toke 2009, Ozaki 2011, Huang 2010, Banoczi 2013]; calpain 2 [Garnham 2009, Bevers 2009, Kar 2010, Ozaki 2009, Weber 2009, Rudinskiy 2009, Chan 2010, Lizama 2009, Toke 2009, Cortesio 2010, Banoczi 2013]; rat calpain 2 [Garnham 2009]; CAPN2 [Bevers 2009, Lizama 2009]; cysteine protease [Bevers 2009]; mitochondrial m-calpain (m-calpain large subunit) [Ozaki 2009]; calpain II [Liu 2010]

References:
[Dutt 2002] Dutt, P.; Springgs, C.N.; Davies, P.L.; Jia, Z.; Elce, J.S. Origins of the difference in Ca2+ requirement for activation of mu- and m-calpain (2002), Biochem. J., 367, 263-269.
[Murachi 1981] Murachi, T.; Tanaka, K.; Hatanaka, M.; Murakami, T. Intracellular cellular Ca2+-dependent protease (calpain) and its high-molecular-weight endogenous inhibitor (calpastatin) (1981), Adv. Enzyme Regul., 19, 407-424.
[Kishimoto 1981] Kishimoto, A.; Kajikawa, N.; Tabuchi, H.; Shiota, M.; Nishizuka, Y. Calcium-dependent neutral proteases, widespread occurence of a species of protease active at lower concentrations of calcium (1981), J. Biochem., 90, 889-892.
[Kitahara 1984] Kitahara, A.; Sasaki, T.; Kikuchi, T.; Yumoto, N.; Yoshimura, N.; Hatanaka, M.; Murachi, T. Large-scale purification of porcine calpain I and calpain II and comparison of proteolytic fragments of their subunits (1984), J. Biochem., 95, 1759-1766.
[Yoshimura 1983] Yoshimura, N.; Kikuchi, T.; Sasaki, T.; Kithara, A.; Hatanaka, M.; Murachi, T. Two distinct Ca2+ proteases (calpain I and calpain II) purified concurrently by the same method from rat kidney (1983), J. Biol. Chem., 258, 8883-8889.
[Molinari 1995] Molinari, M.; maki, M.; Carafoli, E. Purification of mu-calpain by a novel affinity chromatography approach. New insight into the mechanism of the interaction of the protease with targets (1995), J. Biol. Chem., 270, 14576-14581.
[Zhang 2002] Zhang, H.; Yamamoto, Y.; Shumiya, S.; Kunimatsu, M.; Nishi, K.; Ohkubo, I.; Kani, K. Peptidases play an important role in cataractogenesis: an immunohistochemical study on lenses derived from Shumiya cataract rats (2002), Histochem. J., 33, 511-521.
[Sazontova 1999] Sazontova, T.G.; Matskevich, A.A.; Arkhipenko, Y.V. Calpains: physiological and pathophysiological significance (1999), Pathophysiology, 6, 91-102.
[Deluca C.I.; Davies P.L.; Samis J.A.; Elce J.S. 1993] Deluca C.I.; Davies P.L.; Samis J.A.; Elce J.S. Molecular cloning and bacterial expression of cDNA for rat calpain II 80 kDa subunit (1993), Biochim. Biophys. Acta, 1216, 81-93.
[Moldoveanu T.; Hosfield C.M.; Jia Z.; Elce J.S.; Davies P.L. 2001] Moldoveanu T.; Hosfield C.M.; Jia Z.; Elce J.S.; Davies P.L. Ca2+-induced structural changes in rat m-calpain revealed by partial proteolysis (2001), Biochim. Biophys. Acta, 1545, 245-254.
[Arthur J.S.; Gauthier S.; Elce J.S. 1995] Arthur J.S.; Gauthier S.; Elce J.S. Active site residues in m-calpain: identification by site-directed mutagenesis (1995), FEBS Lett., 368, 397-400.
[Hosfield C.M.; Moldoveanu T.; Davies P.L.; Elce J.S.; Jia Z. 2001] Hosfield C.M.; Moldoveanu T.; Davies P.L.; Elce J.S.; Jia Z. Calpain mutants with increased Ca2+ sensitivity and implications for the role of the C2-like domain (2001), J. Biol. Chem., 276, 7404-7407.
[Hosfield C.M.; Elce J.S.; Davies P.L.; Jia Z. 1999] Hosfield C.M.; Elce J.S.; Davies P.L.; Jia Z. Crystal structure of calpain reveals the structural basis for Ca2+-dependent protease activity and a novel mode of enzyme activation (1999), EMBO J., 18, 6880-6889.
[Hosfield 1999] Hosfield, C.M.; Ye, Q.; Arthur, J.S.C.; Hegadorn, C.; Croall, D.E.; Elce, J.S.; Jia, Z. Crystallization and X-ray crystallographic analysis of m-calpain, a Ca2+-dependent protease (1999), Acta Crystallogr. Sect. D, 55, 1484-1486.
[Elce 1995] Elce, J.S.; Hegadorn, C.; Gauthier, S.; Vince, J.W.; Davies, P.L. Recombinant calpain II: improved expression systems and production of a C105A active-site mutant for crystallography (1995), Protein Eng., 8, 843-848.
[Smith 2003] Smith, S.D.; Jia, Z.; Huynh, K.K.; Wells, A.; Elce, J.S. Glutamate substitutions at a PKA consensus site are consistent with inactivation of calpain by phosphorylation (2003), FEBS Lett., 542, 115-118.
[Inserte 2005] Inserte, J.; Garcia-Dorado, D.; Hernando, V.; Soler-Soler, J. Calpain-mediated impairment of Na+/K+-ATPase activity during early reperfusion contributes to cell death after myocardial ischemia (2005), Circ. Res., 97, 465-473.
[Vermaelen 2007] Vermaelen, M.; Sirvent, P.; Raynaud, F.; Astier, C.; Mercier, J.; Lacampagne, A.; Cazorla, O. Differential localization of autolyzed calpains 1 and 2 in slow and fast skeletal muscles in the early phase of atrophy (2007), Am. J. Physiol., 292, C1723-C1731.
[Zakharov 2007] Zakharov, V.V.; Mosevitsky, M.I. M-calpain-mediated cleavage of GAP-43 near Ser41 is negatively regulated by protein kinase C, calmodulin and calpain-inhibiting fragment GAP-43-3 (2007), J. Neurochem., 101, 1539-1551.
[Garnham 2009] Garnham, C.; Hanna, R.; Chou, J.; Low, K.; Gourlay, K.; Campbell, R.; Beckmann, J.; Davies, P. Limb-girdle muscular dystrophy type 2A can result from accelerated autoproteolytic inactivation of calpain 3 (2009), Biochemistry, 48, 3457-3467.
[Bevers 2009] Bevers, M.B.; Lawrence, E.; Maronski, M.; Starr, N.; Amesquita, M.; Neumar, R.W. Knockdown of m-calpain increases survival of primary hippocampal neurons following NMDA excitotoxicity (2009), J. Neurochem., 108, 1237-1250.
[Kar 2010] Kar, P.; Samanta, K.; Shaikh, S.; Chowdhury, A.; Chakraborti, T.; Chakraborti, S. Mitochondrial calpain system: an overview (2010), Arch. Biochem. Biophys., 495, 1-7.
[Janssens 2009] Janssens, V.; Derua, R.; Zwaenepoel, K.; Waelkens, E.; Goris, J. Specific regulation of protein phosphatase 2A PR72/B'' subunits by calpain (2009), Biochem. Biophys. Res. Commun., 386, 676-681.
[Ozaki 2009] Ozaki, T.; Yamashita, T.; Ishiguro, S. Mitochondrial m-calpain plays a role in the release of truncated apoptosis-inducing factor from the mitochondria (2009), Biochim. Biophys. Acta, 1793, 1848-1859.
[Liu 2010] Liu, S.H.; Yang, C.N.; Pan, H.C.; Sung, Y.J.; Liao, K.K.; Chen, W.B.; Lin, W.Z.; Sheu, M.L. IL-13 downregulates PPAR-gamma/heme oxygenase-1 via ER stress-stimulated calpain activation: aggravation of activated microglia death (2010), Cell. Mol. Life Sci., 67, 1465-1476.
[Weber 2009] Weber, H.; Huehns, S.; Luethen, F.; Jonas, L. Calpain-mediated breakdown of cytoskeletal proteins contributes to cholecystokinin-induced damage of rat pancreatic acini (2009), Int. J. Exp. Pathol., 90, 387-399.
[Rudinskiy 2009] Rudinskiy, N.; Grishchuk, Y.; Vaslin, A.; Puyal, J.; Delacourte, A.; Hirling, H.; Clarke, P.G.; Luthi-Carter, R. Calpain hydrolysis of alpha- and beta2-adaptins decreases clathrin-dependent endocytosis and may promote neurodegeneration (2009), J. Biol. Chem., 284, 12447-12458.
[Chan 2010] Chan, K.T.; Bennin, D.A.; Huttenlocher, A. Regulation of adhesion dynamics by calpain-mediated proteolysis of focal adhesion kinase (FAK) (2010), J. Biol. Chem., 285, 11418-11426.
[Lizama 2009] Lizama, C.; Lagos, C.F.; Lagos-Cabre, R.; Cantuarias, L.; Rivera, F.; Huenchunir, P.; Perez-Acle, T.; Carrion, F.; Moreno, R.D. Calpain inhibitors prevent p38 MAPK activation and germ cell apoptosis after heat stress in pubertal rat testes (2009), J. Cell. Physiol., 221, 296-305.
[Hernando 2010] Hernando, V.; Inserte, J.; Sartorio, C.L.; Parra, V.M.; Poncelas-Nozal, M.; Garcia-Dorado, D. Calpain translocation and activation as pharmacological targets during myocardial ischemia/reperfusion (2010), J. Mol. Cell. Cardiol., 49, 271-279.
[Toke 2009] Toke, O.; Banoczi, Z.; Tarkanyi, G.; Friedrich, P.; Hudecz, F. Folding transitions in calpain activator peptides studied by solution NMR spectroscopy (2009), J. Pept. Sci., 15, 404-410.
[Cortesio 2010] Cortesio, C.L.; Perrin, B.J.; Bennin, D.A.; Huttenlocher, A. Actin-binding protein-1 interacts with WASp-interacting protein to regulate growth factor-induced dorsal ruffle formation (2010), Mol. Biol. Cell, 21, 186-197.
[Liu 2009b] Liu, W.; Zhou, X.W.; Liu, S.; Hu, K.; Wang, C.; He, Q.; Li, M. Calpain-truncated CRMP-3 and -4 contribute to potassium deprivation-induced apoptosis of cerebellar granule neurons (2009), Proteomics, 9, 3712-3728.
[Ozaki 2011] Ozaki, T.; Yamashita, T.; Ishiguro, S. Ca2+-induced release of mitochondrial m-calpain from outer membrane with binding of calpain small subunit and Grp75 (2011), Arch. Biochem. Biophys., 507, 254-261.
[Huang 2010] Huang, C.; Gurlo, T.; Haataja, L.; Costes, S.; Daval, M.; Ryazantsev, S.; Wu, X.; Butler, A.; Butler, P. Calcium-activated calpain-2 is a mediator of beta cell dysfunction and apoptosis in type 2 diabetes (2010), J. Biol. Chem., 285, 339-348.
[Banoczi 2013] Banoczi, Z.; Tantos, A.; Farkas, A.; Majer, Z.; Dokus, L.E.; Tompa, P.; Hudecz, F. New m-calpain substrate-based azapeptide inhibitors (2013), J. Pept. Sci., 19, 370-376.
[Sheng 2015] Sheng, J.J.; Chang, H.; Yu, Z.B. Nuclear translocation of calpain-2 mediates apoptosis of hypertrophied cardiomyocytes in transverse aortic constriction rat (2015), J. Cell. Physiol., 230, 2743-2754 .